Compound: N6-(1,2-Dicarboxyethyl)-AMP
KEGG compound C03794
Also called: N6-(1,2-Dicarboxyethyl)AMP; Adenylosuccinate; Adenylosuccinic acid

## Properties
* Formula: C14H18N5O11P
* Exact mass: 463.0740
* Mol weight: 463.29

## Reactions
* N6-(1,2-Dicarboxyethyl)-AMP <=> Fumarate + AMP (R01083, EC 4.3.2.2)
* GTP + IMP + L-Aspartate <=> GDP + Orthophosphate + N6-(1,2-Dicarboxyethyl)-AMP (R01135, EC 6.3.4.4)

## Pathways
* Purine metabolism (map00230)
* Alanine, aspartate and glutamate metabolism (map00250)
* Metabolic pathways (map01100)
* Nucleotide metabolism (map01232)
* Biosynthesis of cofactors (map01240)

## Modules
* Adenine ribonucleotide biosynthesis, IMP => ADP,ATP (M00049)

## Cross-references
* CAS: 19046-78-7
* PubChem: 6543
* KNApSAcK: C00007229
* PDB-CCD: 2SA[PDBj]
* NIKKAJI: J37.503I
